Relations of Homo sapiens ADGRA3 in Comparative Toxicogenomics Database, through Pathway Commons
Pathway Commons computed the links between genes from records about chemicals. Many just mean that two genes share a chemical or a treatment in the cited papers.

ADGRA3 is affected by 17beta-estradiol [PMID 22574217]; 2,3,7,8-tetrachlorodibenzodioxine [PMID 20106945, 21215274, 21632981, 33387578]; 4,4'-sulfonyldiphenol [PMID 31601247]; CGP 52608 [PMID 28238834]; aristolochic acid A [PMID 33212167]; benzo[a]pyrene [PMID 20064835, 27901495]; benzo[a]pyrene diol epoxide I [PMID 19150397]; bisphenol A [PMID 29275510, 30248606, 31601247]; cadmium atom [PMID 35301059]; copper(II) sulfate [PMID 19549813]; cyclosporin A [PMID 20106945, 25562108]; cylindrospermopsin [PMID 24921660]; doxorubicin [PMID 29803840]; formaldehyde [PMID 23649840]; fulvestrant [PMID 31601247]; hydralazine [PMID 17183730]; menadione [PMID 20044591]; methyl methanesulfonate [PMID 23649840]; paracetamol [PMID 26690555]; phenobarbital [PMID 19159669]; quercetin [PMID 21632981]; raloxifene hydrochloride [PMID 19429434]; testosterone [PMID 33359661]; valproic acid [PMID 17183730].
ADGRA3 is in a complex with RORA.